The Large Uncharacterized Protein (LUP9) Family (TC 9.B.359)
============================================================

Transporter Classification Database family. Class 9: Incompletely Characterized Transport Systems; subclass 9.B: Putative transport proteins.

The Large Uncharacterized Protein (LUP9) Family

The proteins of the LUP9 family consist of bacterial proteins with about 700 aas and 7 (or sometimes 9 or 5 TMS), usually N-terminal with a C-terminal hydrophilic domain. They may be related to glycosyl transferases of families 9.B.142 and/or to members of the ABC membrane protein exporter superfamilies (e.g., 3.A.1.132.13 and 3.A.1.145.1). The hydrophilic domains may be related to peptidases or glycosyl transferases.